Organism: Mus musculus
Source: miRTarBase
Content: experimentally tested microRNA to target interactions; genes are those of the organism named

Weak evidence from HITS-CLIP聽, PMID 24038734 (1):
- Wars1 (tryptophanyl-tRNA synthetase1)

microRNA: hsa-miR-6805-3p
